BIMU 1
Type: synthetic organic

Targets:
5-HT4 receptor [Htr4] (agonist, full agonist; pKi 7.5; mouse; PMID 8946946)
5-HT4 receptor [HTR4] (agonist, full agonist; pKi 6.4-8.4; human; PMID 9603189, 10683202, 11030734)